Compound: (S)-5-Amino-3-oxohexanoic acid
KEGG compound C03656
Also called: (S)-5-Amino-3-oxohexanoate

## Properties
  Formula: C6H11NO3
  Exact mass: 145.0739
  Mol weight: 145.16

## Reactions
  (3S,5S)-3,5-Diaminohexanoate + H2O + NAD+ <=> (S)-5-Amino-3-oxohexanoic acid + Ammonia + NADH + H+ (R03349, EC 1.4.1.11)
  (S)-5-Amino-3-oxohexanoic acid + Acetyl-CoA <=> L-3-Aminobutyryl-CoA + Acetoacetate (R10564, EC 2.3.1.247)

## Pathways
  Lysine degradation (map00310)
  Metabolic pathways (map01100)

## Classification
  Lipids > FA  Fatty acyls > FA01 Fatty Acids and Conjugates > FA0106 Oxo fatty acids

## Cross-references
  PubChem: 6434
  ChEBI: 27713
  LIPIDMAPS: LMFA01060173
  PDB-CCD: KMH[PDBj]
  NIKKAJI: J2.363.874F
